Organism: Homo sapiens
Source: UniProt tissue, tissue

Members (2):
1. SLC22A4, SLC22A5

Category: CD43 T-cells